MNXR165148: reaction in the MetaNetX namespace

Reaction: a reduced flavin + O2 + 3-Methylbutyraldehyde oxime = an oxidized flavin + (S)-4-hydroxy-3-methylbutanenitrile + 2 H2O
Not balanced or not checked.
EC numbers: 1.14.14.M44

The same reaction in each source database:
- MetaCyc RXN-20912: (E)-3-methylbutanal oxime + dioxygen + a reduced [NADPH-hemoprotein reductase] => (S)-4-hydroxy-3-methylbutanenitrile + 2 H2O + an oxidized [NADPH-hemoprotein reductase]
